# beta-lactamase class D OXA-12
KEGG ortholog K19213
Symbol: blaOXA-12
EC: 3.5.2.6

[Pathways]
beta-Lactam resistance (map01501)

[Functional classification]
KEGG Orthology (KO) > Brite Hierarchies > Protein families: signaling and cellular processes > Antimicrobial resistance genes
Enzymes > 3. Hydrolases > 3.5  Acting on carbon-nitrogen bonds, other than peptide bonds > 3.5.2  In cyclic amides > 3.5.2.6  beta-lactamase
Antimicrobial resistance genes > Gene variants > beta-Lactamase genes > Class D [MT]
Antimicrobial resistance: KEGG signatures [br01600.html] > Signature KOs for antimicrobial resistance

[Cross-references]
COG: COG2602
GO: 0008800 0008658

[References]
Rasmussen BA et al. Cloning and expression of a cloxacillin-hydrolyzing enzyme and a cephalosporinase from Aeromonas sobria AER 14M in Escherichia coli: requirement for an E. coli chromosomal mutation for efficient expression of the class D enzyme. Antimicrob Agents Chemother 38:2078-85 (1994) PMID:7811022
